S-methyl-5'-thioadenosine degradation III (MetaCyc pathway)

2 reactions in ModelSEED biochemistry, ordered through shared intermediates.

1. H2O + H+ + 5-Methylthioadenosine => NH3 + 5'-S-Methyl-5'-thioinosine
  S-methyl-5'-thioadenosine amidohydrolase, rxn16503; EC 3.5.4.31; dG'0 -4.0 +/- 1.5 kcal/mol (dGPredictor)
2. Phosphate + 5'-S-Methyl-5'-thioinosine <=> HYXN + methylthioribose-1-phosphate
  S-methyl-5'-thioinosine:phosphate S-methyl-5-thio-alpha-D-ribosyl-transferase, rxn16511; EC 2.4.2.44; dG'0 2.1 +/- 1.6 kcal/mol (dGPredictor)

Classes: S-methyl-5'-thioadenosine Degradation; Nucleoside and Nucleotide Degradation; Degradation/Utilization/Assimilation